MNXR140689: reaction in the MetaNetX namespace

Reaction: (2S)-hydroxybutanoate (MNXM1363881) = 2-oxobutanoate (MNXM159) + 2 e(-) (MNXM861)
Not balanced or not checked.

The same reaction in each source database:
- MetaCyc RXN-17751: 2-oxobutanoate + 2 H+ + 2 E- => (S)-2-hydroxybutanoate
- ModelSEED rxn42090: 2 H+ + 2-Oxobutyrate + 2 e- = 2-Hydroxybutyrate
